Organism: Mus musculus
Source: miRTarBase
Content: experimentally tested microRNA to target interactions; genes are those of the organism named

Weak evidence from HITS-CLIP聽, PMID 24038734 (1):
- Ankrd69 (ankyrin repeat domain 69)

microRNA: hsa-miR-423-3p
